Automatic matches of the figure's words to Homo sapiens gene names (unchecked): CRK, CRKL, FRS2, MAP2K5, MAPK7, ATF4, SH2B2, MAP2, GRB2, MAPKAPK2, NGF, BDNF, GAB1, NFKBIE, NFKBIA, NFKBIB, PDPK1, NTF3, FOXO3, PRKCD, PLCG1, PLCG2, BAD, PSEN2, PSEN1, GSK3B, CALML4, CALML3, CALML6, CALML5, RHOA, YWHAE, BAX, TRAF6, ZNF274, CDC42, MAP3K1, SORT1, HLA-DRB1, RAC1
Automatic matches of the figure's words to Mus musculus gene names (unchecked): Crk, Crkl, Kidins220, Frs2, Map2k5, Mapk7, Atf4, Sh2b2, Sos1, Sos2, Map2, Grb2, ras, Raf1, Sh3, Mapkapk2, Ngf, Bdnf, Gab1, Nfkbie, Nfkbia, Pik3r3, Pik3r2, Pdpk1, Rela, Akt2, Akt3, Ntf3, Foxo3, Prkcd, Plcg1, Plcg2, Fasl, Bad, Psen2, Psen1, Gsk3b, Calml4, Calml3, Ltp, Camk4, Rhoa, Arhgdig, Arhgdib, Ywhae, Bax, Traf6, Cdc42, Map3k1, Mapk9, Mapk10, Sort1, Mapk13, Mapk11, Mapk12, Pik3cd, Pik3cb, Pik3ca, Shc4, Shc3, Shc2, Rac1

Caption: (A) The NGF neurotrophin signaling pathway, based on the KEGG database, showing hDRG and human tibial nerve (hTN) expression and hDRG-enrichment for members of the pathway. Several signaling molecules in this pathway are expressed or enriched in the hDRG compared to other tissues analyzed in this study (figure based on KEGG visualization with permission from Kanehisa Laboratories who retain copyright). KEGG protein group IDs are in italicized boldface, with associated genes written below the ID. If the associated gene name is lexically identical to the protein group ID, then it is not shown.
Paper: Comparative transcriptome profiling of the human and mouse dorsal root ganglia: an RNA-seq-based resource for pain and sensory neuroscience research. Pradipta Ray, et al. Pain. 2018 Jul;159(7):1325-1345. PMC6008200, F7
Pathway figure: Comparative transcriptome profiling of the human and mouse dorsal root ganglia: an RNA-seq-based resource for pain and sensory neuroscience research
